MNXR176585: nicotine blue oxidoreductase

Reaction: Blue pigment + 2 NAD(P)H = 2 NAD(P) + 3,3'-bipyridine-2,2',5,5',6,6'-hexol
Not balanced or not checked.
Compounds:
- Blue pigment (MNXM1372590; seedM:cpd14873), C10H6N2O6, charge 0, SMILES O=C1C/C(=C2/CC(=O)C(=O)NC2=O)C(=O)NC1=O
- NAD(P)H (MNXM162231; metacycM:NADH-P-OR-NOP), C21H26N7O14P2*, charge -2, SMILES [*]O[C@@H]1[C@H](O)[C@@H](COP(=O)([O-])OP(=O)([O-])OC[C@H]2O[C@@H](N3C=CCC(C(N)=O)=C3)[C@H](O)[C@@H]2O)O[C@H]1N1C=NC2=C1N=CN=C2N
- NAD(P) (MNXM137; metacycM:NAD-P-OR-NOP), C21H25N7O14P2*, charge -1, SMILES [*]O[C@@H]1[C@H](O)[C@@H](COP(=O)([O-])OP(=O)([O-])OC[C@H]2O[C@@H]([N+]3=CC=CC(C(N)=O)=C3)[C@H](O)[C@@H]2O)O[C@H]1N1C=NC2=C(N)N=CN=C21
- 3,3'-bipyridine-2,2',5,5',6,6'-hexol (MNXM97073; chebi:64999), C10H8N2O6, charge 0, SMILES OC1=NC(O)=C(O)C=C1C1=CC(O)=C(O)N=C1O
EC numbers: 1.1.1.-

The same reaction in each source database:
- ModelSEED rxn23357 (nicotine blue oxidoreductase; RXN-13069.c): 3,3'-bipyridine-2,2',5,5',6,6'-hexol + 2 NAD-P-OR-NOP = 2 H+ + Blue pigment + 2 NADH-P-OR-NOP
